Regulon: TtrR regulon
Species: Shewanella sp W3-18-1
Database: RegPrecise 3
Biological process: Tetrathionate reduction
Effector: Tetrathionate
Regulator family: LuxR
Regulator locus tag: Sputw3181_3508
Regulog: TtrR - Shewanellaceae
Regulator type: Transcription factor
Size: 5 genes in 2 operons
Method: comparative genomics reconstruction; positions are relative to the first gene's start codon

Regulated operons:
- ttrB-ttrC-ttrA. Site: CGATATGTGGAAAACCACTATAGT at -131 (score 6.1). Genes: ttrB (Sputw3181_3510): Tetrathionate reductase subunit B; ttrC (Sputw3181_3511): Tetrathionate reductase subunit C; ttrA (Sputw3181_3512): Tetrathionate reductase subunit A.
- ttrS-ttrR. Site: ACTATAGTGGTTTTCCACATATCG at -198 (score 6.1). Genes: ttrS (Sputw3181_3509): Tetrathionate reduction sensor protein TtrS; ttrR (Sputw3181_3508): Tetrathionate reduction response regulator protein TtrR, LuxR family.
